Ganglioside GM1b(NeuGc)(d18:1(4E))
==================================

SwissLipids class SLM:000758531.
Synonyms: alpha-N-glycoloylneuraminosyl-(2->3)-beta-D-galactosyl-(1->3)-N-acetyl-beta-D-galactosaminyl-(1->4)-beta-D-galactosyl-(1->4)-beta-D-glucosyl-(1<->1')-ceramide(d18:1(4E))(1-)
Parent class: alpha-N-glycoloylneuraminosyl-(2->3)-beta-D-galactosyl-(1->3)-N-acetyl-beta-D-galactosaminyl-(1->4)-beta-D-galactosyl-(1->4)-beta-D-glucosyl-(11')-ceramide(1-)
Formula: C56H95N3O32R
SMILES: O[C@H]1[C@H]([C@H](O[C@H]([C@@H]1O)O[C@@H]2[C@H](O[C@@H](OC[C@@H]([C@@H](/C=C/CCCCCCCCCCCCC)O)NC(*)=O)[C@@H]([C@H]2O)O)CO)CO)O[C@H]3[C@@H]([C@H]([C@@H](O)[C@H](O3)CO)O[C@H]4[C@@H]([C@@H](O[C@]5(O[C@]([C@@H]([C@H](C5)O)NC(CO)=O)([C@@H]([C@H](O)CO)O)[H])C([O-])=O)[C@H]([C@H](O4)CO)O)O)NC(C)=O
ChEBI: CHEBI:141971
Lipid structures in the class: 85